IMP biosynthesis via de novo pathway in Staphylococcus aureus (strain MRSA252)

Class: Purine metabolism

Sub-pathway: N(1)-(5-phospho-D-ribosyl)glycinamide from 5-phospho-alpha-D-ribose 1-diphosphate
Step 1 of 2: Amidophosphoribosyltransferase, gene purF (SAR1044), UniProt Q6GI14, EC 2.4.2.14
  5-phospho-beta-D-ribosylamine + L-glutamate + diphosphate = 5-phospho-alpha-D-ribose 1-diphosphate + L-glutamine + H2O [RHEA:14905]
  Cofactors: Mg(2+)
  Function: Catalyzes the formation of phosphoribosylamine from phosphoribosylpyrophosphate (PRPP) and glutamine.
  Evidence for the pathway: by sequence model
Step 2 of 2: Phosphoribosylamine--glycine ligase, gene purD (SAR1048), UniProt Q6GI10, EC 6.3.4.13
  5-phospho-beta-D-ribosylamine + glycine + ATP = N(1)-(5-phospho-beta-D-ribosyl)glycinamide + ADP + phosphate + H(+) [RHEA:17453]
  Cofactors: Mg(2+), Mn(2+)
  Evidence for the pathway: by sequence model

Sub-pathway: N(2)-formyl-N(1)-(5-phospho-D-ribosyl)glycinamide from N(1)-(5-phospho-D-ribosyl)glycinamide (10-formyl THF route)
Step 1 of 1: Phosphoribosylglycinamide formyltransferase, gene purN (SAR1046), UniProt Q6GI12, EC 2.1.2.2
  N(1)-(5-phospho-beta-D-ribosyl)glycinamide + (6R)-10-formyltetrahydrofolate = N(2)-formyl-N(1)-(5-phospho-beta-D-ribosyl)glycinamide + (6S)-5,6,7,8-tetrahydrofolate + H(+) [RHEA:15053]
  Function: Catalyzes the transfer of a formyl group from 10-formyltetrahydrofolate to 5-phospho-ribosyl-glycinamide (GAR), producing 5-phospho-ribosyl-N-formylglycinamide (FGAR) and tetrahydrofolate.
  Evidence for the pathway: by sequence model

Sub-pathway: 5-amino-1-(5-phospho-D-ribosyl)imidazole from N(2)-formyl-N(1)-(5-phospho-D-ribosyl)glycinamide
Step 1 of 2: Phosphoribosylformylglycinamidine synthase subunit PurL, gene purL (SAR1043), UniProt Q6GI15, EC 6.3.5.3
  N(2)-formyl-N(1)-(5-phospho-beta-D-ribosyl)glycinamide + L-glutamine + ATP + H2O = 2-formamido-N(1)-(5-O-phospho-beta-D-ribosyl)acetamidine + L-glutamate + ADP + phosphate + H(+) [RHEA:17129]
  Location: Cytoplasm
  Evidence for the pathway: by sequence model
Step 1 of 2: Phosphoribosylformylglycinamidine synthase subunit PurQ, gene purQ (SAR1042), UniProt Q6GI16, EC 6.3.5.3, 3.5.1.2
  N(2)-formyl-N(1)-(5-phospho-beta-D-ribosyl)glycinamide + L-glutamine + ATP + H2O = 2-formamido-N(1)-(5-O-phospho-beta-D-ribosyl)acetamidine + L-glutamate + ADP + phosphate + H(+) [RHEA:17129]
  L-glutamine + H2O = L-glutamate + NH4(+) [RHEA:15889]
  Location: Cytoplasm
  Function: Part of the phosphoribosylformylglycinamidine synthase complex involved in the purines biosynthetic pathway. Catalyzes the ATP-dependent conversion of formylglycinamide ribonucleotide (FGAR) and glutamine to yield formylglycinamidine ribonucleotide (FGAM) and glutamate. The FGAM synthase complex is composed of three subunits. PurQ produces an ammonia molecule by converting glutamine to glutamate. PurL transfers the ammonia molecule to FGAR to form FGAM in an ATP-dependent manner. PurS interacts with PurQ and PurL and is thought to assist in the transfer of the ammonia molecule from PurQ to PurL.
  Evidence for the pathway: by sequence model
Step 2 of 2: Phosphoribosylformylglycinamidine cyclo-ligase, gene purM (SAR1045), UniProt Q6GI13, EC 6.3.3.1
  2-formamido-N(1)-(5-O-phospho-beta-D-ribosyl)acetamidine + ATP = 5-amino-1-(5-phospho-beta-D-ribosyl)imidazole + ADP + phosphate + H(+) [RHEA:23032]
  Location: Cytoplasm
  Evidence for the pathway: by sequence model

Sub-pathway: 5-amino-1-(5-phospho-D-ribosyl)imidazole-4-carboxylate from 5-amino-1-(5-phospho-D-ribosyl)imidazole (N5-CAIR route)
Step 1 of 2: N5-carboxyaminoimidazole ribonucleotide synthase, gene purK (SAR1039), UniProt Q6GI19, EC 6.3.4.18
  5-amino-1-(5-phospho-beta-D-ribosyl)imidazole + hydrogencarbonate + ATP = 5-carboxyamino-1-(5-phospho-D-ribosyl)imidazole + ADP + phosphate + 2 H(+) [RHEA:19317]
  Evidence for the pathway: by sequence model

Sub-pathway: 5-amino-1-(5-phospho-D-ribosyl)imidazole-4-carboxamide from 5-amino-1-(5-phospho-D-ribosyl)imidazole-4-carboxylate
Step 1 of 2: Phosphoribosylaminoimidazole-succinocarboxamide synthase, gene purC (SAR1040), UniProt Q6GI18, EC 6.3.2.6
  5-amino-1-(5-phospho-D-ribosyl)imidazole-4-carboxylate + L-aspartate + ATP = (2S)-2-[5-amino-1-(5-phospho-beta-D-ribosyl)imidazole-4-carboxamido]succinate + ADP + phosphate + 2 H(+) [RHEA:22628]
  Evidence for the pathway: by sequence model
Step 2 of 2: Adenylosuccinate lyase, gene purB (SAR2000), UniProt Q6GFE9, EC 4.3.2.2
  N(6)-(1,2-dicarboxyethyl)-AMP => fumarate + AMP [RHEA:16853]
  (2S)-2-[5-amino-1-(5-phospho-beta-D-ribosyl)imidazole-4-carboxamido]succinate => 5-amino-1-(5-phospho-beta-D-ribosyl)imidazole-4-carboxamide + fumarate [RHEA:23920]

Sub-pathway: 5-formamido-1-(5-phospho-D-ribosyl)imidazole-4-carboxamide from 5-amino-1-(5-phospho-D-ribosyl)imidazole-4-carboxamide (10-formyl THF route)
Step 1 of 1: Bifunctional purine biosynthesis protein PurH, gene purH (SAR1047), UniProt Q6GI11, EC 2.1.2.3, 3.5.4.10
  (6R)-10-formyltetrahydrofolate + 5-amino-1-(5-phospho-beta-D-ribosyl)imidazole-4-carboxamide = 5-formamido-1-(5-phospho-D-ribosyl)imidazole-4-carboxamide + (6S)-5,6,7,8-tetrahydrofolate [RHEA:22192]
  IMP + H2O = 5-formamido-1-(5-phospho-D-ribosyl)imidazole-4-carboxamide [RHEA:18445]
  Evidence for the pathway: by sequence model

Sub-pathway: IMP from 5-formamido-1-(5-phospho-D-ribosyl)imidazole-4-carboxamide
Step 1 of 1: Bifunctional purine biosynthesis protein PurH, gene purH (SAR1047), UniProt Q6GI11, EC 2.1.2.3, 3.5.4.10
  (6R)-10-formyltetrahydrofolate + 5-amino-1-(5-phospho-beta-D-ribosyl)imidazole-4-carboxamide = 5-formamido-1-(5-phospho-D-ribosyl)imidazole-4-carboxamide + (6S)-5,6,7,8-tetrahydrofolate [RHEA:22192]
  IMP + H2O = 5-formamido-1-(5-phospho-D-ribosyl)imidazole-4-carboxamide [RHEA:18445]
  Evidence for the pathway: by sequence model
